Protein complexes predicted from mass spectrometry experiments, hu.MAP 3.0, confidence level 1 of 6 (1 is the highest)
Organism: Homo sapiens

Complex 00520.1: ZFHX3, ZFHX4
Complex 00521.1: LDHB, LDHC, LDHAL6A
Complex 00522.1: TUBG1, MZT1, CFAP141, MZT2B, NEDD1, TUBGCP3, TUBGCP2, TUBG2, TUBGCP4, NME7
Complex 00523.1: NICOL1, LRRC55, SLC38A12
Complex 00524.1: TSHB, ERC1
Complex 00525.1: CLEC12A, RAB17
Complex 00526.1: CHD9, NFKBIL1
Complex 00527.1: ZNF503, ZNF703
Complex 00528.1: BRCA1, BARD1
Complex 00529.1: HFE, PXYLP1
Complex 00530.1: TMEM223, ATP7B
Complex 00531.1: SACK1G, KIF1B, HDAC4, EML3, RASSF8, PARD3, HDAC7
Complex 00532.1: GPC4, GPC6
Complex 00533.1: ATP1A3, ATP4A, NDRG3
Complex 00534.1: TEX261, SIGLEC12, CDHR2
Complex 00535.1: CBR3, CBR1
Complex 00536.1: GNS, ENGASE
Complex 00537.1: KCNJ6, MB21D2
Complex 00538.1: RPN2, TMEM258
Complex 00539.1: TYK2, PLEKHA5, TBCCD1
Complex 00540.1: CACUL1, KLHL34, M1AP
Complex 00541.1: MAPRE2, RNF175
Complex 00542.1: UBALD2, ZNF430
Complex 00543.1: PLRG1, LINS1
Complex 00544.1: LETM2, DYNLT2B
Complex 00545.1: SSTR1, SSRP1, MMS22L
Complex 00546.1: GPR183, DOLPP1
Complex 00547.1: C4BPB, ZNF655
Complex 00548.1: DENND6A, DENND6B, RPS6KC1
Complex 00549.1: PTP4A3, CFAP74
Complex 00550.1: AHCYL1, PIP4K2A, PIP4K2B, CHD9, PLCD3
Complex 00551.1: CNOT1, CNOT3, GADD45B, MMP7, TOB1, NANOS2, TOB2, FHL2, BTG3, OBI1, RAVER1, RIBC1, CNOT9, CNOT6L, FANCD2OS, TEX13A, CNOT12, CNOT10, CNOT2, CNOT8, CNOT7, CNOT11, CNOT6
Complex 00552.1: TNFAIP3, OTUD5, TBC1D24
Complex 00553.1: UBD, VAV1, LCN8, NUB1
Complex 00554.1: LEPR, CDCP1
Complex 00555.1: TMSB10, MECR, TNRC6C, NR2E1
Complex 00556.1: RNF31, RBCK1, SHFL
Complex 00557.1: TCN2, POGLUT1, UGT1A10
Complex 00558.1: LAPTM4A, SUN3
Complex 00559.1: ADNP2, RASL11A, RTF2
